Reaction catalysed:
- D-fructose + ATP = D-fructose 6-phosphate + ADP + H(+)
Rhea reactions: D-fructose + ATP = D-fructose 6-phosphate + ADP + H(+) (RHEA:16125)
Cofactors recorded on its proteins: Mg(2+) (7)
Pathways recorded on its proteins:
- Glycan biosynthesis; starch biosynthesis (17)

Swiss-Prot proteins (31 in 21 organisms):
- Arabidopsis thaliana (Mouse-ear cress): At2g31390 (Q9SID0), At1g06030 (Q9LNE3), At1g06020 (Q9LNE4), At3g59480 (Q9M1B9), At4g10260 (O82616), At1g66430 (Q9C524), At5g51830 (Q9FLH8), At1g50390 (Q9SX54)
- Bacillus subtilis (strain 168): gmuE (O05510)
- Escherichia coli: cscK (P40713)
- Escherichia coli (strain K12): mak (P23917)
- Fusobacterium mortiferum: scrK (Q09123)
- Klebsiella pneumoniae: scrK (P26420)
- Lactococcus lactis subsp. cremoris (Streptococcus cremoris): scrK (P82371)
- Lactococcus lactis subsp. lactis (Streptococcus lactis): Q09124
- Oryza sativa subsp. indica (Rice): FRK1 (A2WXV8), FRK2 (A2YQL4)
- Oryza sativa subsp. japonica (Rice): FRK1 (Q0JGZ6), FRK2 (Q0J8G4)
- Pediococcus pentosaceus: scrK (P43468)
- Rhizobium leguminosarum bv. trifolii: frk (P42720)
- Salmonella thompson: scrK (P24261)
- Salmonella typhimurium: scrK (P26984)
- Solanum habrochaites (Wild tomato) (Lycopersicon hirsutum): FRK2 (Q7XJ81)
- Solanum lycopersicum (Tomato) (Lycopersicon esculentum): FRK2 (Q42896)
- Solanum tuberosum (Potato): P37829
- Streptococcus mutans serotype c (strain ATCC 700610 / UA159): scrK (Q07211)
- Vibrio alginolyticus: scrK (P22824)
- Zea mays (Maize): FRK1 (Q6XZ79), FRK2 (Q6XZ78)
- Zymomonas mobilis subsp. mobilis (strain ATCC 31821 / ZM4 / CP4): frk (Q03417)

This is EC 2.7.1.4, fructokinase.
Other names: D-fructokinase
Class: Transferases (EC 2.-.-.-) > Transferring phosphorus-containing groups (EC 2.7.-.-) > Phosphotransferases with an alcohol group as acceptor (EC 2.7.1.-)
